EC 2.1.1.396: cephaeline 6'-O-methyltransferase

Reaction catalysed:
- cephaeline + S-adenosyl-L-methionine = emetine + S-adenosyl-L-homocysteine + H(+)
Comments:
- The enzyme IpeOMT1, isolated from the roots of the tropical plant Carapichea ipecacuanha, catalyzes the final step in the bionsynthesis of the alkaloid emetine.
- A second enzyme isolated from the same plant, CiOMT1, also catalyzes this activity, but catalyzes the activity of EC 2.1.1.395 with a much higher activity.
Class: Transferases (EC 2.-.-.-) > Transferring one-carbon groups (EC 2.1.-.-) > Methyltransferases (EC 2.1.1.-)
Rhea reactions: cephaeline + S-adenosyl-L-methionine = emetine + S-adenosyl-L-homocysteine + H(+) (RHEA:80659)
Pathways recorded on its proteins:
- Alkaloid biosynthesis (2)

Swiss-Prot proteins (2 in 1 organisms):
- Carapichea ipecacuanha (Ipecac) (Callicocca ipecacuanha): OMT (E7FL15), OMT1 (D3KY98)
